Organism: Homo sapiens

Receptors in cell-cell communication lists:
- LHCGR (Lutropin-choriogonadotropic hormone receptor): listed by ConnectomeDB2025, NicheNet v2; PMID 12727981

Ligand: CGB7
Protein name: Choriogonadotropin subunit beta 7